MIR3198-1 (Homo sapiens): relations recorded in Comparative Toxicogenomics Database

MIR3198-1 is affected by butanal [PMID 26079696]; methylisothiazolinone [PMID 31629900]; propanal [PMID 26079696].